RHEA:51052: 3-oxosteroid 1-dehydrogenase

Enzyme classification: EC 1.3.99.4, 3-oxosteroid 1-dehydrogenase
Equation: 5alpha-androstan-3,17-dione + A = 5alpha-androst-1-ene-3,17-dione + AH2
Left side:
- 5alpha-androstan-3,17-dione [5α-androstane-3,17-dione]: CHEBI:15994; formula C19H28O2, charge 0; SMILES C[C@]12CCC(=O)C[C@@H]1CC[C@@H]1[C@@H]2CC[C@]2(C)C(=O)CC[C@@H]12
- A [hydrogen acceptor]: CHEBI:13193; formula R, charge 0; SMILES *
Right side:
- 5alpha-androst-1-ene-3,17-dione [5α-androst-1-ene-3,17-dione]: CHEBI:133930; formula C19H26O2, charge 0; SMILES C[C@]12C=CC(=O)C[C@@H]1CC[C@@H]1[C@@H]2CC[C@]2(C)C(=O)CC[C@@H]12
- AH2 [hydrogen donor]: CHEBI:17499; formula H2R, charge 0; SMILES [H]*[H]
Reaction SMILES (left to right): [H][C@@]12CC[C@]3([H])[C@]([H])(CC[C@]4(C)C(=O)CC[C@@]34[H])[C@@]1(C)CCC(=O)C2.*>>[H][C@@]12CC[C@@]3([H])[C@]4([H])CCC(=O)[C@@]4(C)CC[C@]3([H])[C@@]1(C)C=CC(=O)C2.[H]*[H]
Status: approved, chemically balanced.
Gene Ontology function: GO:0047571 3-oxosteroid 1-dehydrogenase activity
Specific form of: a 3-oxosteroid + A = a 3-oxo-Delta(1)-steroid + AH2 (RHEA:13329)

Literature: PMID:8655514
